Pathway figure: DNA damage response (DDR) pathway involves sensor, transducer, mediator/amplifier, and effector proteins, which act following the induction of a DNA lesion or replication stress
Paper: A Tale of Ice and Fire: The Dual Role for 17β-Estradiol in Balancing DNA Damage and Genome Integrity. Sara Pescatori, et al. Cancers (Basel). 2021 Apr;13(7):1583. PMC8036963, F3
Candidate Homo sapiens genes, from OCR of the figure and alias matching: H2AX, ATM, ATRIP, ATR, XRCC4

Caption: The DNA damage response (DDR) pathway involves sensor, transducer, mediator/amplifier, and effector proteins, which act following the induction of a DNA lesion or replication stress. The induction of single-strand breaks (SSB) or double-strand breaks (DSB) activates specific DDR kinases (i.e., DNA-PK, ATM, and ATR). In turn, this allows the activation of genes and proteins involved in cell cycle control and DNA repair. In the presence of highly damaged cells, apoptosis and senescence are activated to deplete or to semi-permanently arrest cells, respectively. For detail, see the text. X-Ray Repair Cross Complementing 6 (Ku70); X-Ray Repair Cross Complementing 5 (Ku80); catalytic subunit of DNA protein kinases (DNA-PKcs); phosphorylated H2A Histone Family Member X (γH2AX); Non-Homologous End Joining Factor 1 (XLF); X-Ray Repair Cross Complementing 4 (XRCC4); DNA ligase IV (DNA lig IV); MRE11/RAD50/NBS1 (MRN); Ataxia Telangiectasia Mutated (ATM); Checkpoint Kinase 2 (Chk2); Replication Protein A (RPA); Rad3-Related-Interacting Protein (ATRIP); DNA Topoisomerase II Binding Protein 1 (TOPBP1); Ataxia Telangiectasia and Rad3-Related Protein (ATR); Checkpoint Kinase 1 (Chk1).
